H3-3A (H3.3 histone A)
Homo sapiens, CollecTRI2

Regulator class: candidate transcription cofactor
Content: signed links from curated resources and from text mining of abstracts (ExTRI2); counts in brackets are statements of an increase or a decrease

Activated targets (1):
- GLI1 (GLI family zinc finger 1): Pavlidis2021 (2 up, 0 down); PMID 28524856
